# Kuttervirus endonuclease
KEGG ortholog K27217

Functional classification
KEGG Orthology (KO) > Not Included in Pathway or Brite > Unclassified: genetic information processing > Viral proteins
